ERGIC1 (endoplasmic reticulum-golgi intermediate compartment (ERGIC) 1)
Signalling relations curated in SPIKE. Organism: Homo sapiens.

Upstream: CREB1 activates (+) ERGIC1 by transcription regulation. CREB1 TF target genes [Sherman 2010, PMID 20864035]
Interacts with: ERGIC3 (Y2H) [PMID 15308636, 17145710]